VU0463841
Type: synthetic organic

Targets:
1. mGlu5 receptor [Grm5] (allosteric modulator, negative; pIC50 7.9; rat; PMID 23682684)
2. mGlu5 receptor [Grm5] (allosteric modulator, negative; pEC50 7.9; rat; PMID 23682684)